Type: chemical
Organism: Homo sapiens

Targets:
[this chemical] up-regulates the activity of AR by chemical activation. PMID 17202804

Regulator: methyltestosterone
Identifier: CHEBI:27436